Increase, Glycolysis
Key event 2070, AOP-Wiki

Level of organisation: Cellular
Upstream events: Decrease, Coupling of oxidative phosphorylation
Downstream events: Decrease, Glucose pool

Part of:
- Uncoupling of oxidative phosphorylation leading to growth inhibition via glucose depletion (AOP 267, as key event)